1-(3,4-Dihydroxyphenylazo)-2-naphthol
KEGG compound C20283
Also called: 3',4'-diOH-Sudan I

Properties:
- Formula: C16H12N2O3
- Exact mass: 280.0848
- Mol weight: 280.2781

Pathways:
- Chemical carcinogenesis - DNA adducts (map05204)

Cross-references:
- PubChem: 163312023
- ChEBI: 179844
